Text mining of the figure suggests these Homo sapiens genes: AMOTL2, WWTR1, IRF3, IFNAR1, TYK2, JAK1, STAT1, STAT2, IFNAR2

Caption: Molecular mechanism of the regulation of type I interferon signature by VGLL3 in fibroblast-like synoviocytes of rheumatoid arthritis via targeting the Hippo pathway. In fibroblast-like synoviocytes of rheumatoid arthritis, VGLL3 inhibits the expression of WWTR1 which is the core protein in the hippo pathway. By downregulating WWTR1, VGLL3 enables the phosphorylation of IRF3 and drives the IRF3-induced IFN-β1 secretion. Secreted IFN-β1 subsequently promotes the type I IFN signature expression through autocrine IFN-β1 signaling. Blocking type I IFN signaling with Tofacitinib strongly represses the VGLL3-induced ISGs expressions
Paper: Regulation of type I interferon signature by VGLL3 in the fibroblast-like synoviocytes of rheumatoid arthritis patients via targeting the Hippo pathway. Yu Du, et al. Arthritis Res Ther. 2022;24:188. PMC9358906, F6
Pathway figure: Type I interferon signature by VGLL3 in the fibroblast-like synoviocytes of rheumatoid arthritis patients via targeting the Hippo pathway
